Caption: (A) Stabilization of receptor by ligand-binding is demonstrated by the shift in the melt curve, and ligand-induced protein-protein interaction results in the formation of a more stable complex that unfolds cooperatively with a Tm higher than that of both individual proteins. (B) A SnRK2-MBP fusion protein exhibits a bi-phasic melt curve, of which only the transition curve corresponding to untagged SnRK2 shifts in the presence of SnRK2 inhibitors.
Paper: Abscisic Acid Signaling: Thermal Stability Shift Assays as Tool to Analyze Hormone Perception and Signal Transduction. Fen-Fen Soon, et al. PLoS One. 2012;7(10):e47857. PMC3480437, F10
Pathway figure: Abscisic Acid Signaling: Thermal Stability Shift Assays as Tool to Analyze Hormone Perception and Signal Transduction
